# JUND (JunD proto-oncogene, AP-1 transcription factor subunit)

Organism: Homo sapiens
Source: PhosphoSitePlus regulatory sites

Modified sites with a known effect (2):
- T71 phosphorylation: PAAAPPPtPLRADGA | domain Jun | function: molecular association, regulation | process: carcinogenesis, induced; transcription, induced | protein binding: PPP1R13B (disrupted) | PMID 36261000
- S100 phosphorylation: LGLLKLAsPELERLI | domain Jun | function: molecular association, regulation | process: carcinogenesis, induced; cell growth, induced; transcription, induced | protein binding: MEN1 (disrupted) | PMID 22327296; 33303976

Protein type: Motility/polarity/chemotaxis; Transcription factor
UniProt: P17535
